astaxanthine
Rattus norvegicus, Comparative Toxicogenomics Database, MeSH C005948

Astaxanthine results in increased expression of protein:
- Hmox1, Nfe2l2, Nqo1 (PMID 20038455)
- Por (PMID 21414371)

Astaxanthine results in decreased expression of mRNA:
- Cybb, Hmox1 (PMID 23272707)

Astaxanthine results in increased activity of protein:
- G6pd, Pgd (PMID 28665548)

Astaxanthine results in increased expression of mRNA:
- Cyp1a1 (PMID 21414371)

Astaxanthine results in decreased activity of protein:
- Por (PMID 21414371)

Interactions in context:
- astaxanthine inhibits the reaction [thiacloprid results in decreased expression of ALB protein] (PMID 34564187)
- astaxanthine inhibits the reaction [lipopolysaccharide, E coli O55-B5 results in decreased expression of BCL2 protein] (PMID 39873358)
- astaxanthine inhibits the reaction [lipopolysaccharide, E coli O55-B5 results in increased expression of CASP3 protein] (PMID 39873358)
- astaxanthine inhibits the reaction [thiacloprid results in decreased activity of CAT protein] (PMID 34564187)
- astaxanthine inhibits the reaction [IL1B protein results in decreased expression of COL2A1 protein] (PMID 36084724)
- astaxanthine inhibits the reaction [1-Methyl-4-phenylpyridinium results in increased expression of CYBB mRNA] (PMID 23272707)
- astaxanthine inhibits the reaction [1-Methyl-4-phenylpyridinium results in increased expression of CYBB protein] (PMID 23272707)
- tin protoporphyrin IX inhibits the reaction [astaxanthine inhibits the reaction [1-Methyl-4-phenylpyridinium results in increased expression of CYBB mRNA]] (PMID 23272707)
- astaxanthine results in increased expression of and results in increased activity of CYP1A1 protein (PMID 21414371)
- [Cadmium co-treated with astaxanthine] results in decreased activity of G6PD protein (PMID 29975440)
- astaxanthine inhibits the reaction [thiacloprid results in increased expression of GPT protein] (PMID 34564187)
- astaxanthine inhibits the reaction [IL1B protein results in decreased expression of GPX4 protein] (PMID 36084724)
- astaxanthine inhibits the reaction [1-Methyl-4-phenyl-1,2,3,6-tetrahydropyridine results in increased expression of GRIN1 mRNA] (PMID 23538867)
- astaxanthine inhibits the reaction [1-Methyl-4-phenyl-1,2,3,6-tetrahydropyridine results in increased expression of GRIN1 protein] (PMID 23538867)
- astaxanthine promotes the reaction [mithramycin A inhibits the reaction [1-Methyl-4-phenyl-1,2,3,6-tetrahydropyridine results in increased expression of GRIN1 mRNA]] (PMID 23538867)
- astaxanthine promotes the reaction [mithramycin A inhibits the reaction [1-Methyl-4-phenyl-1,2,3,6-tetrahydropyridine results in increased expression of GRIN1 protein]] (PMID 23538867)
- [mithramycin A co-treated with astaxanthine] inhibits the reaction [1-Methyl-4-phenyl-1,2,3,6-tetrahydropyridine results in increased expression of GRIN1 protein] (PMID 23538867)
- mithramycin A promotes the reaction [astaxanthine inhibits the reaction [1-Methyl-4-phenyl-1,2,3,6-tetrahydropyridine results in increased expression of GRIN1 mRNA]] (PMID 23538867)
- mithramycin A promotes the reaction [astaxanthine inhibits the reaction [1-Methyl-4-phenyl-1,2,3,6-tetrahydropyridine results in increased expression of GRIN1 protein]] (PMID 23538867)
- astaxanthine inhibits the reaction [Cadmium results in decreased activity of GSR protein] (PMID 29975440)
- astaxanthine inhibits the reaction [thiacloprid results in increased expression of HMGB1 mRNA] (PMID 34564187)
- [astaxanthine co-treated with Cyclophosphamide] results in increased expression of HMOX1 protein (PMID 20038455)
- astaxanthine promotes the reaction [1-Methyl-4-phenylpyridinium results in increased expression of HMOX1 mRNA] (PMID 23272707)
- astaxanthine promotes the reaction [1-Methyl-4-phenylpyridinium results in increased expression of HMOX1 protein] (PMID 23272707)
- tin protoporphyrin IX inhibits the reaction [astaxanthine promotes the reaction [1-Methyl-4-phenylpyridinium results in increased expression of HMOX1 mRNA]] (PMID 23272707)
- tin protoporphyrin IX inhibits the reaction [astaxanthine promotes the reaction [1-Methyl-4-phenylpyridinium results in increased expression of HMOX1 protein]] (PMID 23272707)
- astaxanthine inhibits the reaction [lipopolysaccharide, E coli O55-B5 results in increased expression of IL10 protein] (PMID 39873358)
- astaxanthine inhibits the reaction [thiacloprid results in increased expression of IL10 protein] (PMID 34564187)
- [astaxanthine co-treated with lipopolysaccharide, E coli O55-B5] results in increased expression of IL1B protein (PMID 39873358)
- astaxanthine inhibits the reaction [IL1B protein results in increased expression of MMP13 protein] (PMID 36084724)
- astaxanthine inhibits the reaction [IL1B protein results in increased expression of NOS2 protein] (PMID 36084724)
- astaxanthine inhibits the reaction [IL1B protein results in increased expression of P53 protein] (PMID 36084724)
- astaxanthine inhibits the reaction [IL1B protein results in increased expression of PTGS2 protein] (PMID 36084724)
- astaxanthine inhibits the reaction [lipopolysaccharide, E coli O55-B5 results in increased expression of IL1B protein] (PMID 39873358)
- astaxanthine inhibits the reaction [thiacloprid results in increased expression of IL1B protein] (PMID 34564187)
- [astaxanthine co-treated with lipopolysaccharide, E coli O55-B5] results in increased expression of IL6 protein (PMID 39873358)
- [astaxanthine co-treated with Cyclophosphamide] results in increased expression of NFE2L2 protein (PMID 20038455)
- astaxanthine promotes the reaction [1-Methyl-4-phenylpyridinium results in increased expression of NFE2L2 protein] (PMID 23272707)
- tin protoporphyrin IX inhibits the reaction [astaxanthine promotes the reaction [1-Methyl-4-phenylpyridinium results in increased expression of NFE2L2 protein]] (PMID 23272707)
- astaxanthine inhibits the reaction [thiacloprid results in increased expression of NOS2 mRNA] (PMID 34564187)
- [astaxanthine co-treated with Cyclophosphamide] results in increased expression of NQO1 protein (PMID 20038455)
- astaxanthine inhibits the reaction [lipopolysaccharide, E coli O55-B5 results in increased expression of P2RX7 protein] (PMID 39873358)
- astaxanthine inhibits the reaction [lipopolysaccharide, E coli O55-B5 results in increased expression of RELA protein] (PMID 39873358)
- astaxanthine inhibits the reaction [1-Methyl-4-phenyl-1,2,3,6-tetrahydropyridine results in increased expression of SP1 mRNA] (PMID 23538867)
- astaxanthine inhibits the reaction [1-Methyl-4-phenyl-1,2,3,6-tetrahydropyridine results in increased expression of SP1 protein] (PMID 23538867)
- astaxanthine promotes the reaction [mithramycin A inhibits the reaction [1-Methyl-4-phenyl-1,2,3,6-tetrahydropyridine results in increased expression of SP1 mRNA]] (PMID 23538867)
- astaxanthine promotes the reaction [mithramycin A inhibits the reaction [1-Methyl-4-phenyl-1,2,3,6-tetrahydropyridine results in increased expression of SP1 protein]] (PMID 23538867)
- [mithramycin A co-treated with astaxanthine] inhibits the reaction [1-Methyl-4-phenyl-1,2,3,6-tetrahydropyridine results in increased expression of and affects the localization of SP1 protein] (PMID 23538867)
- mithramycin A promotes the reaction [astaxanthine inhibits the reaction [1-Methyl-4-phenyl-1,2,3,6-tetrahydropyridine results in increased expression of SP1 mRNA]] (PMID 23538867)
- mithramycin A promotes the reaction [astaxanthine inhibits the reaction [1-Methyl-4-phenyl-1,2,3,6-tetrahydropyridine results in increased expression of SP1 protein]] (PMID 23538867)
- astaxanthine inhibits the reaction [lipopolysaccharide, E coli O55-B5 results in increased expression of TNF protein] (PMID 39873358)
- astaxanthine inhibits the reaction [Cyclophosphamide results in increased expression of TP53 protein] (PMID 20038455)

Effects on cell and tissue processes:
- astaxanthine inhibits the reaction [bisphenol A results in increased apoptotic chromosome condensation], in Kidney (PMID 36830956)
- astaxanthine inhibits the reaction [thiacloprid results in increased apoptotic process], in Spleen (PMID 34564187)
- astaxanthine inhibits the reaction [1-Methyl-4-phenyl-1,2,3,6-tetrahydropyridine results in decreased cell population proliferation], in PC12 Cells (PMID 23538867)
- mithramycin A promotes the reaction [astaxanthine inhibits the reaction [1-Methyl-4-phenyl-1,2,3,6-tetrahydropyridine results in decreased cell population proliferation]], in PC12 Cells (PMID 23538867)
- astaxanthine inhibits the reaction [[lipopolysaccharide, E coli O55-B5 results in increased detection of oxidative stress] which results in decreased abundance of Glutathione], in Lung (PMID 39873358)
- astaxanthine inhibits the reaction [[lipopolysaccharide, E coli O55-B5 results in increased detection of oxidative stress] which results in increased abundance of Malondialdehyde], in Lung (PMID 39873358)
- astaxanthine inhibits the reaction [[thiacloprid results in increased DNA modification] which results in increased abundance of 8-Hydroxy-2'-Deoxyguanosine], in Liver (PMID 34564187)
- astaxanthine inhibits the reaction [[thiacloprid results in increased DNA modification] which results in increased abundance of 8-Hydroxy-2'-Deoxyguanosine], in Spleen (PMID 34564187)
- astaxanthine inhibits the reaction [[thiacloprid results in increased DNA modification] which results in increased abundance of 8-Hydroxy-2'-Deoxyguanosine], in Thymus Gland (PMID 34564187)
- astaxanthine inhibits the reaction [[thiacloprid affects glutathione metabolic process] which results in decreased abundance of Glutathione], in Liver (PMID 34564187)
- astaxanthine inhibits the reaction [[thiacloprid affects glutathione metabolic process] which results in decreased abundance of Glutathione], in Spleen (PMID 34564187)
- astaxanthine inhibits the reaction [[thiacloprid affects glutathione metabolic process] which results in decreased abundance of Glutathione], in Thymus Gland (PMID 34564187)
- astaxanthine inhibits the reaction [thiacloprid results in increased leukocyte migration involved in inflammatory response], in Liver (PMID 34564187)
- astaxanthine inhibits the reaction [[thiacloprid results in increased lipid oxidation] which results in increased abundance of Malondialdehyde], in Liver (PMID 34564187)
- astaxanthine inhibits the reaction [[thiacloprid results in increased lipid oxidation] which results in increased abundance of Malondialdehyde], in Spleen (PMID 34564187)
- astaxanthine inhibits the reaction [[thiacloprid results in increased lipid oxidation] which results in increased abundance of Malondialdehyde], in Thymus Gland (PMID 34564187)
- astaxanthine inhibits the reaction [IL1B protein results in increased membrane lipid catabolic process], in Knee Joint, Chondrocytes (PMID 36084724)
- astaxanthine inhibits the reaction [bisphenol A affects mitochondrion organization], in Kidney Tubules, Proximal, Mitochondria (PMID 36830956)
- astaxanthine inhibits the reaction [thiacloprid results in increased necrotic cell death], in Spleen (PMID 34564187)
- astaxanthine inhibits the reaction [thiacloprid results in increased necrotic cell death], in Thymus Gland (PMID 34564187)
- astaxanthine inhibits the reaction [IL1B protein results in increased negative regulation of ferroptosis], in Knee Joint, Chondrocytes (PMID 36084724)
- astaxanthine inhibits the reaction [IL1B protein results in increased negative regulation of mitochondrial membrane potential], in Knee Joint, Chondrocytes (PMID 36084724)
- astaxanthine inhibits the reaction [[thiacloprid affects nitric oxide metabolic process] which results in increased abundance of Nitric Oxide], in Liver (PMID 34564187)
- astaxanthine inhibits the reaction [[thiacloprid affects nitric oxide metabolic process] which results in increased abundance of Nitric Oxide], in Spleen (PMID 34564187)
- astaxanthine inhibits the reaction [[thiacloprid affects nitric oxide metabolic process] which results in increased abundance of Nitric Oxide], in Thymus Gland (PMID 34564187)
- astaxanthine inhibits the reaction [1-Methyl-4-phenylpyridinium results in increased reactive oxygen species metabolic process], in PC12 Cells (PMID 23272707)
- astaxanthine inhibits the reaction [thiacloprid results in decreased superoxide dismutase activity], in Liver (PMID 34564187)
- astaxanthine inhibits the reaction [thiacloprid results in decreased superoxide dismutase activity], in Spleen (PMID 34564187)
- astaxanthine inhibits the reaction [thiacloprid results in decreased superoxide dismutase activity], in Thymus Gland (PMID 34564187)
